# Rpd3S complex
Organism: Saccharomyces cerevisiae S288C
Source: CYC2008 curated catalogue

Subunits:
- EAF3
- RCO1
- RPD3
- SIN3
- UME1

Method: Affinity Capture-MS
References: PMID 16286007